UMP (cpd00091) in ModelSEED biochemistry

formula C9H11N2O9P, charge -2, mass 323.0; SMILES O=c1ccn([C@@H]2O[C@H](COP(=O)([O-])[O-])[C@@H](O)[C@H]2O)c(=O)[nH]1; InChIKey DJJCXFVJDGTHFX-XVFCMESISA-L

Synonyms: 5'-O-phosphonatouridine; 5'-UMP; 5'-uridylate; 5'-uridylic acid (8CI)(9CI); 5'Uridylic acid; UMP dianion; UMP(2-); Uridine 5'-monophosphate

KEGG C00105; MetaCyc UMP; ChEBI 57865; BiGG ump

Formed in:
- H2O + UDP => Phosphate + H+ + UMP (rxn00116, EC 3.6.1.5, 3.6.1.6)
- H2O + UDP-glucose => 2 H+ + Glucose-1-phosphate + UMP (rxn00212, EC 3.6.1.45, 3.6.1.8)
- UDP-N-acetylglucosamine + UDP-galactose <=> H+ + UMP + UDP-N-acetyl-6-(D-galactose-1-phospho)-D-glucosamine (rxn00357, EC 2.7.8.18)
- H2O + UTP => PPi + H+ + UMP (rxn00463, EC 3.6.1.19, 3.6.1.8)
- ATP + Uridine <=> ADP + H+ + UMP (rxn00709, EC 2.7.1.48)
- H+ + Orotidylic acid => CO2 + UMP (rxn00710, EC 4.1.1.23)
- UTP + Uridine <=> UDP + H+ + UMP (rxn00712, EC 2.7.1.48)
- GTP + Uridine <=> GDP + H+ + UMP (rxn00713, EC 2.7.1.48)
- H2O + UppppU => UTP + 2 H+ + UMP (rxn00714, EC 3.6.1.17)
- ITP + Uridine <=> H+ + IDP + UMP (rxn00715, EC 2.7.1.48)
- UDP-galactose + Undecaprenylphosphate <=> UMP + alpha-D-Galactosyl-diphosphoundecaprenol (rxn01119, EC 2.7.8.6)
- dATP + Uridine <=> H+ + UMP + dADP (rxn01129, EC 2.7.1.48)
- dGTP + Uridine <=> H+ + UMP + dGDP (rxn01370, EC 2.7.1.48)
- Uridine + TTP <=> H+ + UMP + dTDP (rxn01516, EC 2.7.1.48)
- Uridine + dCTP <=> H+ + UMP + dCDP (rxn01674, EC 2.7.1.48)
- Uridine + dUTP <=> H+ + UMP + dUDP (rxn01679, EC 2.7.1.48)
- UDP-glucose + Glycoprotein D-mannose <=> H+ + UMP + Glycoprotein 6-(D-glucose-1-phospho)-D-mannose (rxn02918, EC 2.7.8.19)
- H2O + UDP-2,3-bis(3-hydroxytetradecanoyl)glucosamine => 2 H+ + UMP + Lipid X (rxn03130, EC 3.6.1.54)
- Undecaprenylphosphate + UDP-N-acetylmuramoyl-L-alanyl-D-glutamyl-L-lysyl-D-alanyl-D-alanine <=> UMP + N-acetylmuramoyl-L-alanyl-D-glutamyl-L-lysyl-D-alanyl-D-alanine-diphosphoundecaprenol (rxn03902)
- Undecaprenylphosphate + UDPMurAc(oyl-L-Ala-D-gamma-Glu-L-Lys-D-Ala-D-Ala) <=> UMP + MurAc(oyl-L-Ala-D-gamma-Glu-L-Lys-D-Ala-D-Ala)-diphospho- undecaprenol (rxn03903, EC 2.7.8.13)
- Undecaprenylphosphate + UDP-N-acetylmuramoyl-L-alanyl-D-glutamyl-6-carboxy-L-lysyl-D-alanyl- D-alanine <=> UMP + Undecaprenyl-diphospho-N-acetylmuramoyl-L-alanyl-D-glutamyl-meso-2-6-diaminopimeloyl-D-alanyl-D-alanine (rxn03904, EC 2.7.8.13)
- UDP-N-acetylglucosamine + 45 CDPglycerol + UDP-N-acetyl-D-mannosamine <=> UDP + 45 CMP + 46 H+ + UMP + gtca1-45_BS (rxn05260)
- H2O + 45 UDP-glucose + UDP-N-acetylglucosamine + 45 CDPglycerol + UDP-N-acetyl-D-mannosamine <=> 46 UDP + 45 CMP + 92 H+ + UMP + gtca3-45_BS (rxn05261)
- 45 H2O + 45 ATP + UDP-N-acetylglucosamine + 45 D-Alanine + 45 CDPglycerol + UDP-N-acetyl-D-mannosamine <=> 45 PPi + UDP + 45 AMP + 45 CMP + 91 H+ + UMP + gtca2-45_BS (rxn05262)
- 30 H2O + 30 UDP-glucose + 30 UDP-N-acetyl-D-galactosamine <=> 30 UDP + 60 H+ + 30 UMP + tcam (rxn05263)
- H+ [outside] + UMP [outside] <=> H+ [inside] + UMP [inside] (rxn05665)
- UDP-N-acetylglucosamine + Dolichyl phosphate <=> UMP + N-Acetyl-D-glucosaminyldiphosphodolichol (rxn05916, EC 2.7.8.15)
- H2O + UDP-sugar <=> UMP + beta-L-Aldose 1-phosphate (rxn06548, EC 3.6.1.45)
- UDP-N-acetylglucosamine + Lysosomal-enzyme D-mannose <=> H+ + UMP + Lysosomal-enzyme N-acetyl-D-glucosaminyl-phospho-D-mannose (rxn06640, EC 2.7.8.17)
- UDP-N-acetylglucosamine + Dolichyl phosphate <=> UMP (rxn07002, EC 2.7.8.15)
- UDP-N-acetylglucosamine + Undecaprenylphosphate <=> UMP + Undecaprenyl diphospho N-acetyl-glucosamine (rxn08040, EC 2.7.8.33)
- H2O + UDP-N-acetyl-D-galactosamine => 2 H+ + UMP + N-Acetyl-D-galactosamine 1-phosphate (rxn09340, EC 3.6.1.45)
- H2O + UDP-N-acetylglucosamine => 2 H+ + UMP + N-Acetyl-D-glucosamine1-phosphate (rxn09341, EC 3.6.1.45)
- H2O + UDP-galactose => 2 H+ + UMP + D-Galactose 1-phosphate (rxn09348, EC 3.6.1.45)
- H2O + UDPglucuronate <=> H+ + UMP + D-Glucuronate 1-phosphate (rxn09355, EC 3.6.1.45)
- UMP [inside] <=> UMP [outside] (rxn09361)
- 45 UDPglucuronate + 45 UDP-N-acetyl-D-galactosamine <=> 45 UDP + 45 H+ + 45 UMP + teichuronic acid (GlcA+GalNac, 45 repeating unit) (rxn09996)
- H2O + CMP + H+ => NH3 + UMP (rxn10054, EC 3.5.4.12)
- H2O + 30 UDP-glucose + 30 UDP-N-acetyl-D-galactosamine <=> 30 UDP + 60 H+ + 30 UMP + tcam (rxn10197)
- Undecaprenylphosphate + UDP-N-glycolylmuramoyl-L-alanyl-D-glutamyl-meso-2,6-diaminopimeloyl-D-alanyl-D-alanine <=> UMP + Undecaprenyl-diphospho-N-glycolylmuramoyl-L-alanyl-D-glutamyl-meso-2,6-diaminopimeloyl-D-alanyl-D-alanine (rxn10778)
- 2 H2O + UDP-N-acetylglucosamine => Phosphate + 2 H+ + UMP + N-Acetyl-D-glucosamine (rxn10887)
- H2O + UDP-2-3-hydroxyoctadecanoyl-3(3-hydroxypalmetoyl)glucosamine <=> 2 H+ + UMP + lipidX-HP (rxn10957)
- 2 H2O + UTP => 2 Phosphate + 2 H+ + UMP (rxn13414, EC 3.6.1.5)
- UTP [inside] + 2 H+ [inside] + UMP [outside] <=> UTP [outside] + 2 H+ [outside] + UMP [inside] (rxn13415)
- ATP + 3 UDP-galactose + UDP-N-acetyl-D-galactosamine + ADP-D-glycero-D-manno-heptose + Kdo8N-lipid (A) <=> 2 ADP + 3 UDP + 6 H+ + UMP + lps (S. oneidensis MR-1) (rxn13721)
- Undecaprenylphosphate + UDP-N-acetyl fucosamine <=> UMP + Fuc2NAc-PP-Undecaprenyl (rxn13833)
- H2O + UDP-2-NH-(3OH-C12:0),3-O-(3OH-C10:0)glucosamine <=> 2 H+ + UMP + Pseudomonas aeruginosa Lipid X (rxn13884)
- 2 H+ + Undecaprenyl diphospho N-acetyl-glucosamine + GDP-D-rhamnose <=> UMP + Rha-(alpha1,3)-N-acetylglucosamine pyrophosphorylundecaprenol (rxn13899)
- UDP-N-acetyl-D-mannosamine (2NAc(CH3C=NH)) acid + Fuc2NAc-PP-Undecaprenyl <=> UMP + Man(2NAc3NAc)A-(beta1,3)-Fuc2NAc-PP-Undecaprenyl (rxn13922)
- UDP-N-acetyl-D-manosamine (2NAc3NAc) acid + Man(2NAc3NAc)A-(beta1,3)-Fuc2NAc-PP-Undecaprenyl <=> UMP + Man(2NAc3N)(3,-CH3C=NH)A-(beta1,4)-Man(2NAc3NAc)A-(beta1,3)-Fuc2NAc-PP-Undecaprenyl (rxn13923)
- UDP-glucose + di-trans,poly-cis-Undecaprenyl phosphate <=> UMP + alpha-D-Glucopyranosyl-diphospho-ditrans,octacis-undecaprenol (rxn16485, EC 2.7.8.31)
- UDP-xylose + 3-O-alpha-D-Mannopyranosyl-alpha-D-mannopyranose <=> H+ + UMP + 3-O-(6-O-alpha-D-Xylosylphospho-alpha-D-mannopyranosyl)-alpha-D-mannopyranose (rxn16486, EC 2.7.8.32)
- UDP-N-acetylglucosamine + DOLICHOLP <=> UMP + CPD-190 (rxn17718, EC 2.7.8.15)
- UDP-N-acetylglucosamine + LYSOSOMAL-ENZYME-D-MANNOSE <=> H+ + UMP + LYSOSOMAL-ENZYME-N-ETCETERA-MANNOSE (rxn17720, EC 2.7.8.17)
- Glycoprotein D-mannose + UDP-GLUCOSE <=> H+ + UMP + Glycoprotein 6-(D-glucose-1-phospho)-D-mannose (rxn17721, EC 2.7.8.19)
- UDP-N-acetylglucosamine + di-trans,poly-cis-Undecaprenyl phosphate <=> UMP + Undecaprenyl diphospho N-acetyl-glucosamine (rxn19774, EC 2.7.8.33)
- UDP-N-acetylmuramoyl-L-Ala-D-gamma-Glu-6-carboxy-L-Lys-(D-Ala)2 + di-trans,poly-cis-Undecaprenyl phosphate <=> UMP + Undecaprenyl-diphospho-N-acetylmuramoyl-L-alanyl-D-glutamyl-meso-2-6-diaminopimeloyl-D-alanyl-D-alanine (rxn20546, EC 2.7.8.13)
- Decaprenol phosphate + UDP-N-acetylmuramoyl-L-Ala-D-gamma-Glu-6-carboxy-L-Lys-(D-Ala)2 <=> UMP + N-acetylmuramoyl-pentapeptide-diphospho-decaprenol (rxn21322, EC 2.7.8.-)
- di-trans,poly-cis-Undecaprenyl phosphate + UDP-Mur2Ac(oyl-L-Ala-g-D-Glu-L-Lys-D-Ala) <=> UMP + N-acetylmuramoyl-L-alanyl-gamma-D-glutamyl-L-lysyl- D-alanyl-diphosphoundecaprenol (rxn21658, EC 2.7.8.13)
- di-trans,poly-cis-Undecaprenyl phosphate + UDP-GLUCOSE <=> UMP + alpha-D-glucopyranosyl-diphosphoundecaprenol (rxn22138, EC 2.7.8.31)
- di-trans,poly-cis-Undecaprenyl phosphate + UDP-2,4-diacetamido-2,4,6-trideoxy-alpha-D-glucopyranose <=> UMP + N,N'-diacetylbacillosaminyl-alpha1-diphospho-di-trans,octa-cis-undecaprenol (rxn23517, EC 2.7.8.-)
- UDP-N-acetylglucosamine + Decaprenol phosphate <=> UMP + GlcNAc-PP-C50 (rxn24150, EC 2.4.1.-, 2.7.8.35)
- UDPMurAc(oyl-L-Ala-D-gamma-Glu-L-Lys-D-Ala-D-Ala) + di-trans,poly-cis-Undecaprenyl phosphate <=> UMP + N-acetylmuramoyl-L-alanyl-gamma-D-glutamyl-L-lysyl- D-alanyl-D-alanine-diphosphoundecaprenol (rxn25274, EC 2.7.8.13)
- H2O + UDP-sugar <=> H+ + UMP + Alpha-D-aldose-1-phosphates (rxn27416, EC 3.6.1.45)
- URIDYLYL-PII2 <=> UMP + PROTEIN-PII2 (rxn28795)
- URIDYLYL-PII <=> UMP + [Protein-PII] (rxn29944)
- H2O + UDP-2,3-bis(3-hydroxytetradecanoyl)glucosamine <=> H+ + UMP + 2,3-Bis(3-hydroxytetradecanoyl)-beta-D-glucosaminyl 1-phosphate (rxn30070)
- UDP-galactose + di-trans,poly-cis-Undecaprenyl phosphate <=> UMP + Undecaprenyl diphosphate galactose (rxn30536)
- UDP-2,3-bis(3-hydroxytetradecanoyl)glucosamine => UMP + Lipid X (rxn30726)
- UDP-galactose [inside] + UMP [outside] <=> UDP-galactose [outside] + UMP [inside] (rxn34414)
- UDP-N-acetylglucosamine + 2 H+ + Dolichyl phosphate <=> UMP + PP-Dol(-a1)GlcNAc (rxn35299)
- UDP-glucose + di-trans,poly-cis-Undecaprenyl phosphate <=> UMP + alpha-D-glucopyranosyl-diphosphoundecaprenol (rxn37093, EC 2.7.8.31)
- H2O + UDP-galactose => 2 H+ + Glucose-1-phosphate + UMP (rxn38996, EC 3.6.1.45)
- H2O + UDP-GLUCOSE => 2 H+ + Glucose-1-phosphate + UMP (rxn38997, EC 3.6.1.45)
- UDP-galactose + di-trans,poly-cis-Undecaprenyl phosphate <=> UMP + alpha-D-Galactosyl-diphosphoundecaprenol (rxn39303)
- UDPMurAc(oyl-L-Ala-D-gamma-Glu-L-Lys-D-Ala-D-Ala) + di-trans,poly-cis-Undecaprenyl phosphate <=> UMP + MurAc(oyl-L-Ala-D-gamma-Glu-L-Lys-D-Ala-D-Ala)-diphospho- undecaprenol (rxn39510)
- UDP-N-acetylglucosamine + Decaprenol phosphate <=> UMP + N-Acetyl-alpha-D-glucosaminyl-diphospho-trans,octacis-decaprenol (rxn40029, EC 2.7.8.35)
- UDP-2,4-diacetamido-2,4,6-trideoxy-alpha-D-glucopyranose + tritrans,heptacis-Undecaprenyl phosphate <=> UMP + N,N'-diacetylbacillosaminyl-alpha1-diphospho-di-trans,octa-cis-undecaprenol (rxn40064, EC 2.7.8.36)
- UDP-N-acetyl-D-galactosamine + di-trans,poly-cis-Undecaprenyl phosphate <=> UMP + N-Acetyl-alpha-D-galactosaminyl-diphospho-ditrans,octacis-undecaprenol (rxn40259, EC 2.7.8.40)
- UDP-N-acetylglucosamine + UDP-D-galactopyranose <=> H+ + UMP + UDP-N-acetyl-6-(D-galactose-1-phospho)-D-glucosamine (rxn40977, EC 2.7.8.18)
- Glc-GalNAc-P-Gro-P-ManNAc-GlcNAc-PP-undecaprenol + UDP-GalNAc <=> H+ + UMP + (1-O-phosphoryl-N-acetyl-beta-D-galactosaminyl)-(1->6)-beta-D-glucosyl-(1->3)-(1-O-phosphoryl-N-acetyl-beta-D-galactosaminyl)-sn-glycerophospho-4-O-N-acetyl-beta-D-mannosaminyl-(1->4)-N-acetyl-alpha-D-glucosaminyl-diphospho-ditrans,octacis-undecaprenol (rxn41201)
- UDP-glucose + b-D-mannosyl-R <=> H+ + UMP + Glycoprotein 6-(D-glucose-1-phospho)-D-mannose (rxn42135, EC 2.7.8.19)
- di-trans,poly-cis-Undecaprenyl phosphate + UDP-D-galactopyranose <=> UMP + alpha-D-Galactosyl-diphosphoundecaprenol (rxn43103, EC 2.7.8.6)
- di-trans,poly-cis-Undecaprenyl phosphate + UDP-GalNAc <=> UMP + N-Acetyl-alpha-D-galactosaminyl-diphospho-ditrans,octacis-undecaprenol (rxn44193, EC 2.7.8.40)
- prenyl-P-P-GlcNAc-ManNAc-P-Gro + UDP-GalNAc <=> H+ + UMP + (1-O-phosphoryl-N-acetyl-beta-D-galactosaminyl)-sn-glycerophospho-4-O-N-acetyl-beta-D-mannosaminyl-(1->4)-N-acetyl-alpha-D-glucosaminyl-diphospho-ditrans,octacis-undecaprenol (rxn44724)
- di-trans,poly-cis-Undecaprenyl phosphate + UDP-2-acetamido-4-amino-2,4,6-trideoxy-alpha-D-galactose <=> UMP + 2-acetamido-4-amino-2,4,6-trideoxy-alpha-D-galactosyl-diphospho-ditrans,octacis-undecaprenol (rxn44830)
- H2O + URIDYLYL-PROTEIN-PII <=> UMP + Gln-B (rxn47127)
- UDP-N-acetylglucosamine + Dolichyl phosphate <=> UMP + N-acetyl-alpha-D-glucosaminyl-diphosphodolichol (rxn48823)
- UDP-N-acetylglucosamine + N(4)-[alpha-D-mannosyl-(1->2)-alpha-D-mannosyl-(glycan)]-L-asparaginyl-[protein] <=> H+ + UMP + N(4)-[6-(N-acetyl-alpha-D-glucosaminyl-1-phospho)-alpha-D-mannosyl-(1->2)-alpha-D-mannosyl-(glycan)]-L-asparaginyl-[protein] (rxn48844)
- H2O + UDP-N-acetylglucosamine => 2 H+ + UMP + N-Acetyl-alpha-D-glucosamine 1-phosphate (rxn49890)
- H2O + UDP-glucose => 2 H+ + UMP + D-Galactose 1-phosphate (rxn49891)
- H2O + UDPglucuronate => 2 H+ + UMP + 1-Phospho-alpha-D-glucuronate (rxn49892)
- H2O + UDP-GalNAc => 2 H+ + UMP + N-Acetyl-D-galactosamine 1-phosphate (rxn49912)
- H2O + [protein-PII]-uridylyl-L-tyrosine <=> H+ + UMP + [protein-PII]-L-tyrosine (rxn52655)
- H2O + UDP-2,3-diacyl-alpha-D-glucosamine <=> 2 H+ + UMP + 2,3-diacyl-alpha-D-glucosaminyl 1-phosphate (rxn53475)
- H2O + a UDP-2-N,3-O-bis[(3R)-3-hydroxyacyl]-alpha-D-glucosamine <=> 2 H+ + UMP + a lipid X (rxn56405)
- H2O + uridine 3'5'-cyclic monophosphate => H+ + UMP (rxn56950)
- H2O + UDP-2-N-[(3R)-3-hydroxydodecanoyl]-3-N-[(3R)-3-hydroxyhexanoyl]-alpha-3-amino-3-deoxy-D-glucosamine => 2 H+ + UMP + lipid X (Brucella) (rxn57202)
- H2O + UDP-2-N,3-O-bis[(3R)-3-hydroxyacyl]-alpha-D-glucosamine <=> 2 H+ + UMP + a lipid X (rxn57614)
- H2O + UDP-2-N-[(3R)-3-hydroxy-16-methylhexadecanoyl]-3-O-[(3R)-3-hydroxyhexadecanoyl]-alpha-D-glucosamine => 2 H+ + UMP + lipid X (P. gingivalis) (rxn57832)
- di-trans,poly-cis-Undecaprenyl phosphate + UDP-N-acetyl-alpha-D-muramoyl-L-alanyl-gamma-D-glutamyl-meso-2,6-diaminopimeloyl-D-alanyl-D-lactate <=> UMP + Und-PP-MurNAc-L-Ala-gamma-D-Glu-meso-DAP-D-Ala-D-Lac (rxn57997)
- H2O + UDP-2-N-[(3R)-3-hydroxytetradecanoyl]-3-O-[(3R)-3-hydroxydodecanoyl]-alpha-D-glucosamine => 2 H+ + UMP + lipid X (Vibrio cholerae serogroup O1 El Tor) (rxn58442)
- UDP-N-acetylglucosamine + alpha-D-Glc-(1->2)-beta-D-Glc-(1->3)-alpha-D-GlcNAc-PP-Und <=> H+ + UMP + alpha-D-GlcNAc-(1->P->6)-alpha-D-Glc-(1->2)-beta-D-Glc-(1->3)-alpha-D-GlcNAc-PP-Und (rxn59211)
- H2O + UDP-2-N-[(3R)-3-hydroxyoctadecanoyl]-3-O-[(3R)-3-hydroxyhexadecanoyl]-alpha-D-glucosamine => 2 H+ + UMP + lipid X (H. pylori) (rxn59538)
- di-trans,poly-cis-Undecaprenyl phosphate + UDP-6-deoxy-N- acetylglucosamine <=> UMP + N-acetyl-alpha-D-quinovosaminyl-diphospho-ditrans,octacis-undecaprenol (rxn59771)
- H2O + UDP-2-N-[(3R)-3-hydroxydodecanoyl]-3-O-[(3R)-3-hydroxydecanoyl]-alpha-D-glucosamine => 2 H+ + UMP + lipid X (P. putida) (rxn59917)
Consumed in:
- ATP + UMP <=> ADP + UDP (rxn00119, EC 2.7.4.14, 2.7.4.22)
- H2O + UMP => Phosphate + Uridine (rxn00708, EC 3.1.3.5)
- PPi + UMP <=> Uracil + PRPP (rxn00711, EC 2.4.2.9)
- 240 ATP + 26.2 AMP + 20 CMP + 21.6 UMP + 32.2 GMP <=> 240 ADP + 240 Phosphate + 100 RNA (rxn11297)
- Phosphate + UMP <=> Uracil + Ribose 1,5-bisphosphate (rxn44204)
- O2 + 2-Oxoglutarate + UMP => Phosphate + CO2 + Succinate + 5'-dehydrouridine (rxn47621, EC 1.14.11.49)
- H2O + UMP => Uracil + ribose-5-phosphate (rxn53351)
- NADPH + H+ + UMP + 5-10-Methylenetetrahydrofolate => NADP + Tetrahydrofolate + 5-methyl-UMP (rxn55756)
- UMP + Inosine <=> IMP + Uridine (rxn56743)